# beta-pyrazolylalanine synthase
EC 2.5.1.51
Class: Transferases > Transferring alkyl or aryl groups, other than methyl groups > Transferring alkyl or aryl groups, other than methyl groups (only sub-subclass identified to date)
Systematic name: O-acetyl-L-serine:pyrazole 1-(2-amino-2-carboxyethyl)transferase
Also called: beta-(1-pyrazolyl)alanine synthase; beta-pyrazolealanine synthase; beta-pyrazolylalanine synthase (acetylserine); O3-acetyl-L-serine acetate-lyase (adding pyrazole); BPA-synthase; pyrazolealanine synthase; pyrazolylalaninase; 3-O-acetyl-L-serine:pyrazole 1-(2-amino-2-carboxyethyl)transferase; O3-acetyl-L-serine:pyrazole 1-(2-amino-2-carboxyethyl)transferase

## Reaction
O-acetyl-L-serine + pyrazole = 3-(pyrazol-1-yl)-L-alanine + acetate

## Reactions in KEGG
O-Acetyl-L-serine + Pyrazole <=> 3-(Pyrazol-1-yl)-L-alanine + Acetate (R03134)

## Substrates
O-acetyl-L-serine; pyrazole

## Products
3-(pyrazol-1-yl)-L-alanine; acetate

## Comment
The enzyme is highly specific for acetylserine and pyrazole. Not identical with EC 2.5.1.52 L-mimosine synthase.

## History
EC 2.5.1.51 created 1989 as EC 4.2.99.14 (EC 4.2.99.17 incorporated 1992), transferred 2002 to EC 2.5.1.51

## References
Murakoshi I et al. Purification and characterization of beta-(pyrazol-1-yl)-L-alanine synthase from Citrullus vulgaris. Phytochemistry 23:973-977 (1984)
Murakoshi I et al. Purification and characterization of L-mimosine synthase from Leucaena leucocephala. Phytochemistry 23:1905-1908 (1984)
Murakoshi I et al. The enzymic synthesis of beta-substituted alanines. Phytochemistry 11:177-182 (1972)
Noji M et al. Evidence for identity of beta-pyrazolealanine synthase with cysteine synthase in watermelon: formation of beta-pyrazole-alanine by cloned cysteine synthase in vitro and in vivo. Biochem Biophys Res Commun 197:1111-7 (1993) PMID:8280125
